The Cph1 Holin (Cph1 Holin) Family (TC 1.E.16)

Transporter Classification Database family. Class 1: Channels/Pores; subclass 1.E: Holins. Superfamily: Holin Holin IV Superfamily. 4 transport systems.

1.E.16.1.1  Cph1 holin (Functionally characterized (Martín et al. 1998)).
  Example: Cph1 holin (134 aas; gbZ47794) [Streptococcus pneumoniae phage Cp-1]
  Protein: CPH1 (Q38008) - Holin - Streptococcus phage Cp-1 (Bacteriophage Cp-1) - 3 TMS - Host membrane / Multi-pass membrane protein
  PMIDs: 8648702, 9440507
  Pfam: PF05105

1.E.16.1.2  gp18 holin of Listeria phage P40
  Example: gp18, Listeria phage P40 [Viruses]
  Protein: B6D7J1 - Gp18 - Listeria phage P40 - 3 TMS

1.E.16.1.3  Phage related holin
  Example: Holin of Lactobacillus ruminis [Firmicute]
  Protein: G2SN57 - Phage related holin - Lactobacillus ruminis (strain ATCC 27782 / RF3) - 3 TMS

1.E.16.1.4  Toxin secretion phage lysis holin
  Example: Holin of Streptococcus mitis [Firmicutes]
  Protein: F9LWA6 - Toxin secretion/phage lysis holin - Streptococcus mitis bv. 2 str. SK95 - 3 TMS